(+)-minovincinine (cpd38521) in ModelSEED biochemistry

formula C21H27N2O3, charge 1; SMILES COC(=O)C1=C2Nc3ccccc3[C@]23CC[NH+]2CCC[C@]([C@H](C)O)(C1)[C@@H]23; InChIKey BKMGDPNQILJWLI-ODVVLEEXSA-O

Synonyms: (20S)-20-hydroxy-3-(methoxycarbonyl)-2,3-didehydroaspidospermidin-9-ium

ChEBI 144371

Formed in:
- O2 + (+)-vincadifformine + reduced [NADPH--hemoprotein reductase] <=> H2O + H+ + (+)-minovincinine + oxidized [NADPH--hemoprotein reductase] (rxn54975)
Consumed in:
- Acetyl-CoA + (+)-minovincinine <=> CoA + (+)-echitovenine (rxn54985)